Summary of the mechanisms of DC-mediated HIV-1 transmission to CD4+ T cells
Cellular and Viral Mechanisms of HIV-1 Transmission Mediated by Dendritic Cells. Christopher M. Coleman, et al. Adv Exp Med Biol. ;762:109-130. PMC3515677, F1

Summary of the mechanisms of DC-mediated HIV-1 transmission to CD4+ T cells. Incoming HIV-1 (virions with green membrane) can be transmitted from DCs to CD4+ T cells by three distinct mechanisms. First: Trans-infection via the virological synapse: HIV-1 can bind to DC-SIGN on the DC surface, “surf” along actin ruffles, and become polarized to a pocket structure on the cell surface. When DC contact with a CD4+ T cell is established, the virological synapse is formed and stabilized through interactions between ICAM-1 and LFA-1. The CD4+ T cell extends a filipodium, via actin cytoskeleton rearrangements, into the pocket on the DC surface to capture the HIV-1. Second: Trans-infection via the exosome secretion pathway: Endocytosed HIV-1 can converge with the exosome secretion pathway in the multi-vesicular bodies and HIV-1 can be released in association with exosomes to infect nearby CD4+ T cells. Third: Cis-infection: HIV-1 can enter the DC by fusion and undergo its complete replication cycle and newly formed infectious HIV-1 (virions with blue membrane) bud from the DC and is able to infect nearby CD4+ T cells. DC-SIGN dendritic cell-specific intercellular adhesion molecule 3-non-grabbing integrin, ICAM-1 intercellular adhesion molecule-1, LFA-1 leukocyte function-associated molecule-1

Text mining of the figure suggests these Homo sapiens genes: CD4, CXCR4, CCR5, ICAM1
